Intersecting network analysis reveals interactions among genes involved in insulin secretion, cell cycle, and ER stress pathways
Tomosyn-2 Regulates Postnatal β-Cell Expansion and Insulin Secretion to Maintain Glucose Homeostasis. Katherine C. Perez, et al. bioRxiv. 2025 May 21;NA(NA). PMC12139977, F6

(A-C) Network among differentially-expressed gene of insulin-secretion (A), ER-stress (B), and cell-cycle (C); the networks were queried via STRING v.12 database and visualized via Cytoscape software; each node represent a gene, the node size represents the number of interaction for each gene; and the node color represent the base-2 logarithm of fold-change expression between Tomosyn-2+/+ and Tomosyn-2−/− islets. D) Crosstalk network among insulin-secretion, ER-stress, and cell-cycle genes; the node size represents the number of interactions for each gene. E) KEGG Pi3k-Akt signaling pathway was visualized with color-code representing base-2 logarithm of fold-change expression between Tomosyn-2+/+ and Tomosyn-2−/− islets; red: upregulated in Tomosyn-2−/−, cyan: downregulated in Tomosyn-2−/−, green: neither up- nor down-regulated

Possible Homo sapiens genes, matched automatically to the figure's text: SNAP25, CDKN3, HMGA2, FOXM1, HASPIN, TUBB2B, SACK1D, STIL, TPX2, TUBB, FANCI, CDC45, UHRF1, RRM2, CENPF, TICRR, MYBL2, NCAPD2, SKP2, CDCA3, CEP55, EZH2, BUB1, SPAG5, ASPM, AKT1, TRIP13, NES, CCNB2, DTL, PRC1, TIMELESS, PLK1, CCNA2, CDC20, NDC80, BIRC5, CENPE, MELK, LMNB1, KIF18B, MCM2, ESCO2, LMNA, CUZD1, JUND, GADD45G, FBXO2, SEC61B, SPC25, XBP1, ABCC3, ISL1, NR2E1, INS, PAK2, FOXG1, GRB14, EXOC6, SERINC3, ANKS4B, TUB, MC4R, RIMS2
